arachidonyl-2-chloroethylamide
Mus musculus, Comparative Toxicogenomics Database, MeSH C119325

Arachidonyl-2-chloroethylamide results in increased expression of mRNA:
- Ccl4, Cd86, Il6, Nos2, Tnf (PMID 29033935)
- Fga, Fgb, Fgg (PMID 30019168)
- Dagla, Daglb (PMID 31912162)
- Esrrg, Fgf21 (PMID 27455076)

Arachidonyl-2-chloroethylamide results in increased expression of protein:
- Bcl2 (PMID 30607903)
- Dagla (PMID 31912162)
- Esrrg (PMID 30019168)
- Fgf21 (PMID 27455076)
- Tnf (PMID 29033935)

Arachidonyl-2-chloroethylamide results in decreased expression of mRNA:
- Nfe2l2, Nrf1, Ppargc1a, Tfam (PMID 26847930)

Arachidonyl-2-chloroethylamide results in decreased phosphorylation of protein:
- Akt1, Foxo1 (PMID 26847930)

Arachidonyl-2-chloroethylamide results in increased phosphorylation of protein:
- Mapk1, Mapk3 (PMID 29033935)

Arachidonyl-2-chloroethylamide results in increased activity of protein:
- Mpo (PMID 32033504)
- Rhoa (PMID 29033935)

Arachidonyl-2-chloroethylamide results in increased secretion of protein:
- Fgf21 (PMID 27455076)

Arachidonyl-2-chloroethylamide affects the localization of protein:
- Rela (PMID 29033935)

Interactions in context:
- [Streptozocin co-treated with arachidonyl-2-chloroethylamide] results in increased expression of BCL2 protein (PMID 30607903)
- arachidonyl-2-chloroethylamide inhibits the reaction [Cisplatin results in increased cleavage of CASP3 protein] (PMID 31256211)
- arachidonyl-2-chloroethylamide inhibits the reaction [Cisplatin results in increased cleavage of CASP9 protein] (PMID 31256211)
- 2-(2-amino-3-methoxyphenyl)-4H-1-benzopyran-4-one inhibits the reaction [arachidonyl-2-chloroethylamide results in increased expression of CCL4 mRNA] (PMID 29033935)
- AM 281 inhibits the reaction [arachidonyl-2-chloroethylamide results in increased expression of CCL4 mRNA] (PMID 29033935)
- CNR1 protein affects the reaction [arachidonyl-2-chloroethylamide results in increased expression of CCL4 mRNA] (PMID 29033935)
- Pertussis Toxin inhibits the reaction [arachidonyl-2-chloroethylamide results in increased expression of CCL4 mRNA] (PMID 29033935)
- Y 27632 inhibits the reaction [arachidonyl-2-chloroethylamide results in increased expression of CCL4 mRNA] (PMID 29033935)
- 2-(2-amino-3-methoxyphenyl)-4H-1-benzopyran-4-one inhibits the reaction [arachidonyl-2-chloroethylamide results in increased expression of CD86 mRNA] (PMID 29033935)
- AM 281 inhibits the reaction [arachidonyl-2-chloroethylamide results in increased expression of CD86 mRNA] (PMID 29033935)
- CNR1 protein affects the reaction [arachidonyl-2-chloroethylamide results in increased expression of CD86 mRNA] (PMID 29033935)
- Pertussis Toxin inhibits the reaction [arachidonyl-2-chloroethylamide results in increased expression of CD86 mRNA] (PMID 29033935)
- Y 27632 inhibits the reaction [arachidonyl-2-chloroethylamide results in increased expression of CD86 mRNA] (PMID 29033935)
- CNR1 protein affects the reaction [arachidonyl-2-chloroethylamide results in increased expression of ESRRG mRNA] (PMID 27455076)
- CNR1 protein affects the reaction [arachidonyl-2-chloroethylamide results in increased expression of FGF21 mRNA] (PMID 27455076)
- CNR1 protein affects the reaction [arachidonyl-2-chloroethylamide results in increased expression of IL6 mRNA] (PMID 29033935)
- CNR1 protein affects the reaction [arachidonyl-2-chloroethylamide results in increased expression of NOS2 mRNA] (PMID 29033935)
- CNR1 protein affects the reaction [arachidonyl-2-chloroethylamide results in increased expression of TNF mRNA] (PMID 29033935)
- CNR1 protein affects the reaction [arachidonyl-2-chloroethylamide results in increased expression of TNF protein] (PMID 29033935)
- arachidonyl-2-chloroethylamide promotes the reaction [ESRRG protein binds to DAGLA promoter] (PMID 31912162)
- ESRRG protein affects the reaction [arachidonyl-2-chloroethylamide results in increased expression of DAGLA] (PMID 31912162)
- ESRRG protein affects the reaction [arachidonyl-2-chloroethylamide results in increased expression of DAGLA mRNA] (PMID 31912162)
- ESRRG protein affects the reaction [arachidonyl-2-chloroethylamide results in increased expression of DAGLA protein] (PMID 31912162)
- GSK5182 inhibits the reaction [arachidonyl-2-chloroethylamide results in increased expression of DAGLA mRNA] (PMID 31912162)
- arachidonyl-2-chloroethylamide promotes the reaction [ESRRG protein binds to DAGLB promoter] (PMID 31912162)
- ESRRG protein affects the reaction [arachidonyl-2-chloroethylamide results in increased expression of DAGLB] (PMID 31912162)
- ESRRG protein affects the reaction [arachidonyl-2-chloroethylamide results in increased expression of DAGLB mRNA] (PMID 31912162)
- GSK5182 inhibits the reaction [arachidonyl-2-chloroethylamide results in increased expression of DAGLB mRNA] (PMID 31912162)
- arachidonyl-2-chloroethylamide inhibits the reaction [Cisplatin results in increased expression of DDIT3 protein] (PMID 31256211)
- arachidonyl-2-chloroethylamide promotes the reaction [ESRRG protein binds to FGF21 promoter] (PMID 27455076)
- ESRRG protein affects the reaction [arachidonyl-2-chloroethylamide results in increased expression of FGF21 mRNA] (PMID 27455076)
- ESRRG protein affects the reaction [arachidonyl-2-chloroethylamide results in increased secretion of FGF21 protein] (PMID 27455076)
- GSK5182 inhibits the reaction [arachidonyl-2-chloroethylamide results in increased expression of FGA mRNA] (PMID 30019168)
- GSK5182 inhibits the reaction [arachidonyl-2-chloroethylamide results in increased expression of FGB mRNA] (PMID 30019168)
- GSK5182 inhibits the reaction [arachidonyl-2-chloroethylamide results in increased expression of FGF21 mRNA] (PMID 27455076)
- GSK5182 inhibits the reaction [arachidonyl-2-chloroethylamide results in increased secretion of FGF21 protein] (PMID 27455076)
- GSK5182 inhibits the reaction [arachidonyl-2-chloroethylamide results in increased expression of FGG mRNA] (PMID 30019168)
- FOXO1 protein affects the reaction [arachidonyl-2-chloroethylamide inhibits the reaction [INS1 protein inhibits the reaction [[Cyclic AMP co-treated with Dexamethasone] results in increased expression of G6PC1 protein]]] (PMID 26847930)
- FOXO1 protein affects the reaction [arachidonyl-2-chloroethylamide inhibits the reaction [INS1 protein inhibits the reaction [[Cyclic AMP co-treated with Dexamethasone] results in increased expression of PEPCK protein]]] (PMID 26847930)
- FOXO1 protein affects the reaction [arachidonyl-2-chloroethylamide results in decreased expression of NFE2L2 mRNA] (PMID 26847930)
- FOXO1 protein affects the reaction [arachidonyl-2-chloroethylamide results in decreased expression of NRF1 mRNA] (PMID 26847930)
- FOXO1 protein affects the reaction [arachidonyl-2-chloroethylamide results in decreased expression of PPARGC1A mRNA] (PMID 26847930)
- FOXO1 protein affects the reaction [arachidonyl-2-chloroethylamide results in decreased expression of TFAM mRNA] (PMID 26847930)
- arachidonyl-2-chloroethylamide inhibits the reaction [INS1 protein inhibits the reaction [[Cyclic AMP co-treated with Dexamethasone] results in increased expression of G6PC1 protein]] (PMID 26847930)
- arachidonyl-2-chloroethylamide inhibits the reaction [INS1 protein results in increased activity of GSR protein] (PMID 26671069)
- 2-(2-amino-3-methoxyphenyl)-4H-1-benzopyran-4-one inhibits the reaction [arachidonyl-2-chloroethylamide results in increased expression of IL6 mRNA] (PMID 29033935)
- AM 281 inhibits the reaction [arachidonyl-2-chloroethylamide results in increased expression of IL6 mRNA] (PMID 29033935)
- Pertussis Toxin inhibits the reaction [arachidonyl-2-chloroethylamide results in increased expression of IL6 mRNA] (PMID 29033935)
- Y 27632 inhibits the reaction [arachidonyl-2-chloroethylamide results in increased expression of IL6 mRNA] (PMID 29033935)
- [arachidonyl-2-chloroethylamide co-treated with Glucose] results in increased secretion of INS1 protein (PMID 30761839)
- arachidonyl-2-chloroethylamide inhibits the reaction [INS1 protein inhibits the reaction [[Cyclic AMP co-treated with Dexamethasone] results in increased expression of PEPCK protein]] (PMID 26847930)
- AM 281 inhibits the reaction [arachidonyl-2-chloroethylamide results in increased phosphorylation of MAPK1 protein] (PMID 29033935)
- arachidonyl-2-chloroethylamide promotes the reaction [Streptozocin results in increased phosphorylation of MAPK1 protein] (PMID 30607903)
- Pertussis Toxin inhibits the reaction [arachidonyl-2-chloroethylamide results in increased phosphorylation of MAPK1 protein] (PMID 29033935)
- AM 281 inhibits the reaction [arachidonyl-2-chloroethylamide results in increased phosphorylation of MAPK3 protein] (PMID 29033935)
- arachidonyl-2-chloroethylamide promotes the reaction [Streptozocin results in increased phosphorylation of MAPK3 protein] (PMID 30607903)
- Pertussis Toxin inhibits the reaction [arachidonyl-2-chloroethylamide results in increased phosphorylation of MAPK3 protein] (PMID 29033935)
- Acetylcysteine inhibits the reaction [arachidonyl-2-chloroethylamide results in increased activity of MPO protein] (PMID 32033504)
- AM 281 inhibits the reaction [arachidonyl-2-chloroethylamide results in increased activity of MPO protein] (PMID 32033504)
- Pertussis Toxin inhibits the reaction [arachidonyl-2-chloroethylamide results in increased activity of MPO protein] (PMID 32033504)
- SB 203580 inhibits the reaction [arachidonyl-2-chloroethylamide results in increased activity of MPO protein] (PMID 32033504)
- 2-(2-amino-3-methoxyphenyl)-4H-1-benzopyran-4-one inhibits the reaction [arachidonyl-2-chloroethylamide results in increased expression of NOS2 mRNA] (PMID 29033935)
- 2-(2-amino-3-methoxyphenyl)-4H-1-benzopyran-4-one inhibits the reaction [arachidonyl-2-chloroethylamide results in increased expression of NOS2 protein] (PMID 29033935)
- AM 281 inhibits the reaction [arachidonyl-2-chloroethylamide results in increased expression of NOS2 mRNA] (PMID 29033935)
- Pertussis Toxin inhibits the reaction [arachidonyl-2-chloroethylamide results in increased expression of NOS2 mRNA] (PMID 29033935)
- Pertussis Toxin inhibits the reaction [arachidonyl-2-chloroethylamide results in increased expression of NOS2 protein] (PMID 29033935)
- Y 27632 inhibits the reaction [arachidonyl-2-chloroethylamide results in increased expression of NOS2 mRNA] (PMID 29033935)
- Y 27632 inhibits the reaction [arachidonyl-2-chloroethylamide results in increased expression of NOS2 protein] (PMID 29033935)
- arachidonyl-2-chloroethylamide inhibits the reaction [Cisplatin results in increased cleavage of PARP1 protein] (PMID 31256211)
- AM 281 inhibits the reaction [arachidonyl-2-chloroethylamide affects the localization of RELA protein] (PMID 29033935)
- Pertussis Toxin inhibits the reaction [arachidonyl-2-chloroethylamide affects the localization of RELA protein] (PMID 29033935)
- Y 27632 inhibits the reaction [arachidonyl-2-chloroethylamide affects the localization of RELA protein] (PMID 29033935)
- AM 281 inhibits the reaction [arachidonyl-2-chloroethylamide results in increased activity of RHOA protein] (PMID 29033935)
- Pertussis Toxin inhibits the reaction [arachidonyl-2-chloroethylamide results in increased activity of RHOA protein] (PMID 29033935)
- 2-(2-amino-3-methoxyphenyl)-4H-1-benzopyran-4-one inhibits the reaction [arachidonyl-2-chloroethylamide results in increased expression of TNF mRNA] (PMID 29033935)
- 2-(2-amino-3-methoxyphenyl)-4H-1-benzopyran-4-one inhibits the reaction [arachidonyl-2-chloroethylamide results in increased expression of TNF protein] (PMID 29033935)
- AM 281 inhibits the reaction [arachidonyl-2-chloroethylamide results in increased expression of TNF mRNA] (PMID 29033935)
- AM 281 inhibits the reaction [arachidonyl-2-chloroethylamide results in increased expression of TNF protein] (PMID 29033935)
- Pertussis Toxin inhibits the reaction [arachidonyl-2-chloroethylamide results in increased expression of TNF mRNA] (PMID 29033935)
- Pertussis Toxin inhibits the reaction [arachidonyl-2-chloroethylamide results in increased expression of TNF protein] (PMID 29033935)
- Y 27632 inhibits the reaction [arachidonyl-2-chloroethylamide results in increased expression of TNF mRNA] (PMID 29033935)
- Y 27632 inhibits the reaction [arachidonyl-2-chloroethylamide results in increased expression of TNF protein] (PMID 29033935)
- arachidonyl-2-chloroethylamide inhibits the reaction [Cisplatin results in increased phosphorylation of TRP53 protein] (PMID 31256211)

Effects on cell and tissue processes:
- 1-(3-(trifluoromethyl)pyridin-2-yl)-N-(4-(trifluoromethylsulfonyl)phenyl)-1,2,3,6-tetrahydropyridine-4-carboxamide affects the reaction [CNR1 protein affects the reaction [arachidonyl-2-chloroethylamide results in increased calcium ion import]], in Taste Buds, Cells, Cultured (PMID 30241419)
- arachidonyl-2-chloroethylamide results in increased calcium ion import, in Taste Buds, Cells, Cultured (PMID 30241419)
- CNR1 protein affects the reaction [arachidonyl-2-chloroethylamide results in increased calcium ion import], in Taste Buds, Cells, Cultured (PMID 30241419)
- Rimonabant inhibits the reaction [arachidonyl-2-chloroethylamide results in increased calcium ion import], in Taste Buds, Cells, Cultured (PMID 30241419)
- Acetylcysteine inhibits the reaction [arachidonyl-2-chloroethylamide results in increased cell chemotaxis], in Neutrophils (PMID 32033504)
- AM 281 inhibits the reaction [arachidonyl-2-chloroethylamide results in increased cell chemotaxis], in Neutrophils (PMID 32033504)
- arachidonyl-2-chloroethylamide results in increased cell chemotaxis, in Neutrophils (PMID 32033504)
- Pertussis Toxin inhibits the reaction [arachidonyl-2-chloroethylamide results in increased cell chemotaxis], in Neutrophils (PMID 32033504)
- SB 203580 inhibits the reaction [arachidonyl-2-chloroethylamide results in increased cell chemotaxis], in Neutrophils (PMID 32033504)
- 6-methyl-2-(phenylethynyl)pyridine inhibits the reaction [arachidonyl-2-chloroethylamide inhibits the reaction [Glutamic Acid results in increased cell death]], in Embryo, Mammalian, Corpus Striatum, Neurons, Cells, Cultured (PMID 27543109)
- AM 251 inhibits the reaction [arachidonyl-2-chloroethylamide inhibits the reaction [Glutamic Acid results in increased cell death]], in Embryo, Mammalian, Corpus Striatum, Neurons, Cells, Cultured (PMID 27543109)
- arachidonyl-2-chloroethylamide inhibits the reaction [Glutamic Acid results in increased cell death], in Embryo, Mammalian, Corpus Striatum, Neurons, Cells, Cultured (PMID 27543109)
- [arachidonyl-2-chloroethylamide results in increased filamentous actin] which results in increased cell leading edge, in Neutrophils (PMID 32033504)
- AM 251 inhibits the reaction [arachidonyl-2-chloroethylamide inhibits the reaction [Streptozocin results in decreased cellular metabolic process]], in Neurons, Cell Line, Tumor (PMID 30607903)
- arachidonyl-2-chloroethylamide inhibits the reaction [Streptozocin results in decreased cellular metabolic process], in Neurons, Cell Line, Tumor (PMID 30607903)
- arachidonyl-2-chloroethylamide results in decreased cellular metabolic process, in Neutrophils (PMID 32033504)
- arachidonyl-2-chloroethylamide results in increased fibrinogen complex, in Liver, Cell Line (PMID 30019168)
- arachidonyl-2-chloroethylamide results in increased fibrinogen complex, in Liver (PMID 30019168)
- GSK5182 inhibits the reaction [arachidonyl-2-chloroethylamide results in increased fibrinogen complex], in Liver, Cell Line (PMID 30019168)
- AM 281 inhibits the reaction [arachidonyl-2-chloroethylamide results in increased filamentous actin], in Neutrophils (PMID 32033504)
- arachidonyl-2-chloroethylamide results in increased filamentous actin, in Neutrophils (PMID 32033504)
- [arachidonyl-2-chloroethylamide co-treated with INS1 protein] affects glutathione metabolic process, in Myoblasts, Cell Line (PMID 26671069)
- arachidonyl-2-chloroethylamide inhibits the reaction [Streptozocin results in decreased long-term memory] (PMID 30607903)
- arachidonyl-2-chloroethylamide affects nitric oxide metabolic process, in Neurons, Cell Line, Tumor (PMID 30607903)
- [arachidonyl-2-chloroethylamide affects nitric oxide metabolic process] which results in increased abundance of Nitric Oxide, in Neurons, Cell Line, Tumor (PMID 30607903)
- arachidonyl-2-chloroethylamide affects the reaction [[Streptozocin results in increased nitric oxide metabolic process] which results in increased abundance of Nitric Oxide], in Neurons, Cell Line, Tumor (PMID 30607903)
- arachidonyl-2-chloroethylamide inhibits the reaction [[Streptozocin affects nitric oxide metabolic process] which results in increased abundance of Nitric Oxide], in Neurons, Cell Line, Tumor (PMID 30607903)
- arachidonyl-2-chloroethylamide inhibits the reaction [Streptozocin results in increased protein serine/threonine kinase activity], in Hippocampus (PMID 30607903)
- Acetylcysteine inhibits the reaction [[arachidonyl-2-chloroethylamide affects reactive oxygen species metabolic process] which results in increased abundance of Reactive Oxygen Species], in Neutrophils (PMID 32033504)
- AM 281 inhibits the reaction [[arachidonyl-2-chloroethylamide affects reactive oxygen species metabolic process] which results in increased abundance of Reactive Oxygen Species], in Neutrophils (PMID 32033504)
- arachidonyl-2-chloroethylamide affects reactive oxygen species metabolic process, in Neutrophils (PMID 32033504)
- [arachidonyl-2-chloroethylamide affects reactive oxygen species metabolic process] which results in increased abundance of Reactive Oxygen Species, in Neutrophils (PMID 32033504)
- Pertussis Toxin inhibits the reaction [[arachidonyl-2-chloroethylamide affects reactive oxygen species metabolic process] which results in increased abundance of Reactive Oxygen Species], in Neutrophils (PMID 32033504)
- arachidonyl-2-chloroethylamide inhibits the reaction [Streptozocin results in decreased short-term memory] (PMID 30607903)
- arachidonyl-2-chloroethylamide results in decreased short-term memory (PMID 30607903)
- arachidonyl-2-chloroethylamide affects transmission of nerve impulse, in Brain, Neurons (PMID 26498506)
- PINK1 protein affects the reaction [arachidonyl-2-chloroethylamide affects transmission of nerve impulse], in Brain, Neurons (PMID 26498506)
- arachidonyl-2-chloroethylamide inhibits the reaction [Dinitrofluorobenzene promotes the reaction [Serotonin results in increased vasoconstriction]], in Trachea (PMID 27216000)
- arachidonyl-2-chloroethylamide results in increased xenobiotic metabolic process, in Hepatocytes, Cell Line, Transformed (PMID 31912162)
- arachidonyl-2-chloroethylamide results in increased xenobiotic metabolic process, in Liver (PMID 31912162)
- [arachidonyl-2-chloroethylamide results in increased xenobiotic metabolic process] which results in increased abundance of glyceryl 2-arachidonate, in Hepatocytes, Cell Line, Transformed (PMID 31912162)
- [arachidonyl-2-chloroethylamide results in increased xenobiotic metabolic process] which results in increased abundance of glyceryl 2-arachidonate, in Liver (PMID 31912162)
- ESRRG protein affects the reaction [[arachidonyl-2-chloroethylamide results in increased xenobiotic metabolic process] which results in increased abundance of glyceryl 2-arachidonate], in Hepatocytes, Cell Line, Transformed (PMID 31912162)
- ESRRG protein affects the reaction [[arachidonyl-2-chloroethylamide results in increased xenobiotic metabolic process] which results in increased abundance of glyceryl 2-arachidonate], in Liver (PMID 31912162)
- GSK5182 inhibits the reaction [[arachidonyl-2-chloroethylamide results in increased xenobiotic metabolic process] which results in increased abundance of glyceryl 2-arachidonate], in Liver (PMID 31912162)
